MNXR195966: dTDP-D-oliose:premithramycin-A1 D-oliosyltransferase

Reaction: Premithramycin A1 (MNXM1370636) + dTDP-beta-D-oliose (MNXM8569) = Premithramycin A2' (MNXM1372563) + dTDP (MNXM152) + 3 H(+) (MNXM1)
Mass and charge balanced.
Compounds:
- Premithramycin A1 (MNXM1370636; seedM:cpd09137), C27H27O12, charge -1, SMILES CO[C@@H]1C(=O)C(C(C)=O)=C([O-])[C@@]2(O[C@H]3C[C@@H](O)[C@H](O)[C@@H](C)O3)C(=O)C3=C(C=C4C=C(O)C=C(O)C4=C3O)C[C@@H]12
- dTDP-beta-D-oliose (MNXM8569; chebi:32338), C16H26N2O14P2, charge 0, SMILES CC1=CN([C@H]2C[C@H](O)[C@@H](COP(=O)(O)OP(=O)(O)O[C@@H]3C[C@@H](O)[C@@H](O)[C@@H](C)O3)O2)C(=O)NC1=O
- Premithramycin A2' (MNXM1372563; seedM:cpd09138), C33H37O15, charge -1, SMILES CO[C@@H]1C(=O)C(C(C)=O)=C([O-])[C@@]2(O[C@H]3C[C@@H](O[C@H]4C[C@@H](O)[C@@H](O)[C@@H](C)O4)[C@H](O)[C@@H](C)O3)C(=O)C3=C(C=C4C=C(O)C=C(O)C4=C3O)C[C@@H]12
- dTDP (MNXM152; chebi:58369), C10H13N2O11P2, charge -3, SMILES CC1=CN([C@H]2C[C@H](O)[C@@H](COP(=O)([O-])OP(=O)([O-])[O-])O2)C(=O)NC1=O
- H(+) (MNXM1; mnx:PROTON), H, charge 1, SMILES [H+]
EC numbers: 2.4.1.-

The same reaction in each source database:
- ModelSEED rxn04549 (dTDP-D-oliose:premithramycin-A1 D-oliosyltransferase; R06717; premithramycin A1:dTDP-D-oliose D-oliosyltransferase): Premithramycin A1 + dTDP-beta-D-oliose = dTDP + Premithramycin A2'
